Reactions and enzymes of one metabolic pathway
- (+)-bornyl diphosphate synthase (EC 5.5.1.8): geranyl diphosphate = (+)-bornyl diphosphate
   note: natural substrates
   ids: KEGG R02007; MetaCyc GERANYL-DIPHOSPHATE-CYCLASE-RXN; SABIO-RK 2044; BRENDA BR266
-  (EC 3.1.3); monoterpenyl-diphosphatase (EC 3.1.7.3): (+)-Bornyl diphosphate + H2O <=> (+)-Borneol + Diphosphate
   note: natural substrates
   ids: KEGG R08529; MetaCyc RXN-13046
- (+)-borneol dehydrogenase (EC 1.1.1.198): (+)-borneol + NAD+ = (+)-camphor + NADH + H+
   note: natural substrates
   ids: KEGG R02944; MetaCyc +-BORNEOL-DEHYDROGENASE-RXN; BRENDA BR29247
Gene names in square brackets are Swiss-Prot proteins with that EC number.

Pathway: (+)-camphor biosynthesis (MetaCyc pathway; reactions matched in BKMS-react)